A lipid-related gene of Mus musculus (LIPID MAPS Proteome Database).

EC Number: 3.6.3.1
Catalytic Activity: ATP + H(2)O + phospholipid(Side 1) = ADP + phosphate + phospholipid(Side 2).
Disruption Phenotype: Disrupted normal fertilization by sperm; sensitivity to sperm concentration and the time required to fertilize an egg is increased; the number of spermatozoa bound to zona pellucida is decreased. {ECO:0000269 PubMed:14975727}.
Function: P4-ATPase flippase which catalyzes the hydrolysis of ATP coupled to the transport of aminophospholipids from the outer to the inner leaflet of various membranes and ensures the maintenance of asymmetric distribution of phospholipids. Phospholipid translocation seems also to be implicated in vesicle formation and in uptake of lipid signaling molecules. May be responsible for the maintenance of asymmetric distribution of phosphatidylserine (PS) in spermatozoa membranes. Involved in acrosome reactions and binding of spermatozoa to zona pellucida. {ECO:0000269 PubMed:14975727}.
Similarity: Belongs to the cation transport ATPase (P-type) (TC 3.A.3) family. Type IV subfamily. {ECO:0000305}.
Subcellular Location: Cytoplasmic vesicle, secretory vesicle, acrosome membrane; Multi-pass membrane protein. Endoplasmic reticulum {ECO:0000250}.
Tissue Specificity: Expressed in testis, specifically in spermatids within seminiferous tubules (at protein level). {ECO:0000269 PubMed:14975727, ECO:0000269 PubMed:19017724}.
GO function: ATP binding (IEA); cation-transporting ATPase activity (IEA); magnesium ion binding (IEA); phospholipid-translocating ATPase activity (IMP)
GO process: binding of sperm to zona pellucida (IMP); phospholipid translocation (IMP)
GO component: acrosomal vesicle (IDA); endoplasmic reticulum (IEA); integral component of membrane (IDA)
Domains: ATPase_P-typ_transduc_dom_A; Cation_transp_P_typ_ATPase; HAD-like domain; P-type ATPase, cytoplasmic domain N; P-type ATPase, phosphorylation site; P-type ATPase, subfamily IV

Name of this entry: Atp8b3, ATPase, class I, type 8B, member 3 (Mus musculus).